(11Z)-octadecenoyl-CoA + cholesterol = cholesteryl (11Z)-octadecenoate + CoA
Rhea reaction RHEA:64324

Left side:
- (11Z)-octadecenoyl-CoA [(11Z)-octadecenoyl-CoA(4−)]: CHEBI:75121; formula C39H64N7O17P3S, charge -4; SMILES CCCCCC/C=C\CCCCCCCCCC(=O)SCCNC(=O)CCNC(=O)[C@H](O)C(C)(C)COP(=O)([O-])OP(=O)([O-])OC[C@H]1O[C@@H](n2cnc3c(N)ncnc32)[C@H](O)[C@@H]1OP(=O)([O-])[O-]
- cholesterol: CHEBI:16113; formula C27H46O, charge 0; SMILES CC(C)CCC[C@@H](C)[C@H]1CC[C@H]2[C@@H]3CC=C4C[C@@H](O)CC[C@]4(C)[C@H]3CC[C@]12C
Right side:
- cholesteryl (11Z)-octadecenoate [(11Z-octadecenoyl)-cholesterol]: CHEBI:88768; formula C45H78O2, charge 0; SMILES CCCCCC/C=C\CCCCCCCCCC(=O)O[C@H]1CC[C@@]2(C)C(=CC[C@H]3[C@@H]4CC[C@H]([C@H](C)CCCC(C)C)[C@@]4(C)CC[C@@H]32)C1
- CoA [coenzyme A(4−)]: CHEBI:57287; formula C21H32N7O16P3S, charge -4; SMILES CC(C)(COP(=O)([O-])OP(=O)([O-])OC[C@H]1O[C@@H](n2cnc3c(N)ncnc32)[C@H](O)[C@@H]1OP(=O)([O-])[O-])[C@@H](O)C(=O)NCCC(=O)NCCS
Reaction SMILES (left to right): CCCCCC/C=C\CCCCCCCCCC(=O)SCCNC(=O)CCNC(=O)[C@H](O)C(C)(C)COP(=O)([O-])OP(=O)([O-])OC[C@H]1O[C@@H](N2C=NC3=C2N=CN=C3N)[C@H](O)[C@@H]1OP(=O)([O-])[O-].[H][C@@]12C/C=C3/C[C@@H](O)CC[C@]3(C)[C@@]1([H])CC[C@@]1(C)[C@@]2([H])CC[C@]1([H])[C@H](C)CCCC(C)C>>[H][C@@]12C/C=C3/C[C@@H](OC(=O)CCCCCCCCC/C=C\CCCCCC)CC[C@]3(C)[C@@]1([H])CC[C@@]1(C)[C@@]2([H])CC[C@]1([H])[C@H](C)CCCC(C)C.CC(C)(COP(=O)([O-])OP(=O)([O-])OC[C@H]1O[C@@H](N2C=NC3=C2N=CN=C3N)[C@H](O)[C@@H]1OP(=O)([O-])[O-])[C@@H](O)C(=O)NCCC(=O)NCCS
Status: approved, chemically balanced.
Gene Ontology function: GO:0034736 cholesterol O-acyltransferase activity
Specific form of: an acyl-CoA + cholesterol = a cholesterol ester + CoA (RHEA:17729)

Enzymes curated in Swiss-Prot (6 proteins, 6 organisms):
- Homo sapiens (Human): SOAT1, Sterol O-acyltransferase 1 (P35610; physiological direction left-to-right; experimental; PMID:32433614)
- Chlorocebus aethiops (Green monkey) (Cercopithecus aethiops): SOAT1, Sterol O-acyltransferase 1 (O77760; physiological direction left-to-right; by similarity)
- Cricetulus griseus (Chinese hamster) (Cricetulus barabensis griseus): SOAT1, Sterol O-acyltransferase 1 (Q60457; physiological direction left-to-right; by similarity)
- Macaca fascicularis (Crab-eating macaque) (Cynomolgus monkey): SOAT1, Sterol O-acyltransferase 1 (O77761; physiological direction left-to-right; by similarity)
- Mus musculus (Mouse): Soat1, Sterol O-acyltransferase 1 (Q61263; physiological direction left-to-right; by similarity)
- Rattus norvegicus (Rat): Soat1, Sterol O-acyltransferase 1 (O70536; physiological direction left-to-right; by similarity)

Literature: PMID:32433614
